RPL20A (SGD:S000004855)
GO-CAM causal activity model. Organism: Saccharomyces cerevisiae S288C.

Annotated activities:
- RPL20A acts in cytoplasmic translation [curator inference: PMID 23874617]
- RPL20A has structural constituent of ribosome [curator inference: PMID 23874617]
Other statements:
- RPL20A (part of cytosolic large ribosomal subunit) [direct assay: PMID 23874617]